Text mining of the figure suggests these Mus musculus genes: Fshr, Gc, ac

Caption: (A) Initially, the follicular growth that begins during gestation is gonadotropin-independent, although granulosa cells are influenced by FSH. The post-natal phases are gonadotrophin-dependent, and FSH influences the transition of the GCs of the larger antral follicles to the ovulatory follicles. After birth, folliculogenesis, a highly regulated process, can be classified into three phases: follicle growth, transition and maturation, and ovulation. In humans and mice, five stages of follicular development are described: primordial follicles, primary follicles, secondary follicles (preantral), antral follicles, and preovulatory follicles (Graafian). The phase of follicle transition from the preantral stage to the early antral stage and follicle growth and maturation is dependent on stimulus by FSH and LH (gonadotropin-dependent phase), which play an obligatory role in follicle differentiation, selection, and survival. (B) FSH actions in folliculogenesis, including in the induction of GCs proliferation and stimulation of GCs in the estradiol production by aromatase (CYP19A1) conversion of the androgens produced by theca cells (i.e., dehydroepiandrosterone (DHEA), androstenediol, androstenedione, and testosterone) from cholesterol in responding to LH (steroidogenesis). The interaction of the FSH-FSHR localized in the membrane surfaces of GCs activates adenylyl cyclase and stimulates the proliferation of CG cells by activating the cyclic adenosine monophosphate/protein kinase A (cAMP/PKA), mitogen-activated protein kinase/extracellular signal-regulated kinase (MAPK/ERK), and PI3K/Akt pathways. In particular, cAMP/PKA promotes the phosphorylation of cyclic AMP response element-binding (CREB) protein and other proteins that promote an increase in the expressions of genes that encode the growth factors and proteins involved in steroid hormone production and cellular growth. This gonadotropin can impede the apoptosis of GCs via the PI3K/Akt pathway.
Paper: Actions and Roles of FSH in Germinative Cells. Kaiana Recchia, et al. Int J Mol Sci. 2021 Sep;22(18):10110. PMC8470522, F2
Pathway figure: Actions and Roles of FSH in Germinative Cells
